MNXR103363: Pyridoxine oxidase

Reaction: pyridoxal + H2O2 = pyridoxine + O2
Mass and charge balanced.
EC numbers: 1.1.3.12 (pyridoxine 4-oxidase); 1.4.3.5 (pyridoxal 5'-phosphate synthase)

The same reaction in each source database:
- BiGG PYDXNO (Pyridoxine oxidase): Hydrogen peroxide + Pyridoxal = O2 O2 + Pyridoxine
- KEGG R01711 (pyridoxine:oxygen oxidoreductase (deaminating)): Pyridoxine + Oxygen <=> Pyridoxal + Hydrogen peroxide
- MetaCyc PYRIDOXINE-4-OXIDASE-RXN: pyridoxine + dioxygen => pyridoxal + hydrogen peroxide
- Rhea 15033: pyridoxine + O2 = pyridoxal + H2O2
- ModelSEED rxn01252 (Pyridoxine:oxygen oxidoreductase (deaminating); Pyridoxamine 5'-phosphate oxidase; R01711; pyridoxin 4-oxidase; pyridoxine 4-oxidase; pyridoxine oxidase; pyridoxine:oxygen 4-oxidoreductase; pyridoxol 4-oxidase): O2 + Pyridoxol = H2O2 + Pyridoxal
- VMH r0389: O2 + Pyridoxine => Hydrogen peroxide + Pyridoxal
- VMH r0389i: O2 + Pyridoxine => Hydrogen peroxide + Pyridoxal
